Compound: 6-O-Methyleuparin
KEGG compound C08762
Also called: 1-(6-Methoxy-2-prop-1-en-2-yl-1-benzofuran-5-yl)ethanone

## Properties
* Formula: C14H14O3
* Exact mass: 230.0943
* Mol weight: 230.26

## Cross-references
* CAS: 34293-13-5
* PubChem: 10955
* KNApSAcK: C00002402
* NIKKAJI: J937.216D
